Linamarin
KEGG compound C01594
Also called: Phaseolunatin

[Properties]
- Formula: C10H17NO6
- Exact mass: 247.1056
- Mol weight: 247.24

[Reactions]
- UDP-glucose + Acetone cyanohydrin <=> UDP + Linamarin (R03625, EC 2.4.1.63)
- Linamarin + H2O <=> Acetone cyanohydrin + beta-D-Glucose (R10040, EC 3.2.1.21)

[Pathways]
- Cyanoamino acid metabolism (map00460)
- Metabolic pathways (map01100)
- Biosynthesis of secondary metabolites (map01110)

[Classification]
- Phytochemical compounds > Amino acid related compounds > Cyanogenic glucosides > Cyanogenic glucosides derived from valine or isoleucine
- Glycosides > O-glycosides > Cyanogenic glycosides

[Cross-references]
- CAS: 554-35-8
- PubChem: 4749
- ChEBI: 16441
- KNApSAcK: C00001446
- J-GLOBAL: J6.462I
